Reaction: Phosphatidylethanolamine(14:0/22:6(4Z,7Z,10Z,13Z,16Z,19Z)) (MNXM1093844) + H2O (WATER) = 1-tetradecanoyl-sn-glycero-3-phosphoethanolamine (MNXM1369092) + (4Z,7Z,10Z,13Z,16Z,19Z)-docosahexaenoate (MNXM7161)
Not balanced or not checked.

The same reaction in each source database:
- BiGG: H+ + Cervonic acid, C22:6 n-3 + 1-Acyl-sn-glycero-3-phosphoethanolamine (n-C14:0) = H2O H2O + Phosphatidylethanolamine(14:0/22:6(4Z,7Z,10Z,13Z,16Z,19Z))

Names: Phospholipase A2 (14:0/22:6(4Z,7Z,10Z,13Z,16Z,19Z)) (phosphatidylethanolamine)

Source identifiers: BiGG PLA2PE_MYRS_DHA_c
MetaNetX MNXR160989
